# ITGA2B
Organism: Homo sapiens
Identifier: P08514
Protein name: Integrin alpha-IIb

Regulation collected from pathway and interaction resources:
- FGG (Fibrinogen gamma chain) acts on ITGA2B [CellTalkDB, Cellinker, ELM, Fantom5, HINT, Ramilowski2015, connectomeDB2020, iTALK, talklr; PMID 2018974, 28277676, 1864844, 18710925, 26631735]
- CIB1 (Calcium and integrin-binding protein 1) activates ITGA2B [HINT, HPRD, LMPID, Lit-BM-17, MPPI, SIGNOR; PMID 10358085, 9030514, 20034469, 11756406]
- COL2A1 (Collagen alpha-1(II) chain) activates ITGA2B [CellTalkDB, Cellinker, EMBRACE, Fantom5, HPRD, Ramilowski2015, STRING, Wang, iTALK; PMID 10772239, 7520045, 75]
- VWF (von Willebrand factor) activates ITGA2B [CellTalkDB, ELM, Fantom5, HPRD, Ramilowski2015, Wang, connectomeDB2020, iTALK; PMID 31035301, 30305279, 1737795]
- FGA (Fibrinogen alpha chain) acts on ITGA2B [CellTalkDB, Cellinker, Fantom5, HPRD, KEGG, Ramilowski2015, STRING, connectomeDB2020, iTALK; PMID 11460491, 11011154]
- FGB (Fibrinogen beta chain) acts on ITGA2B [CellTalkDB, Cellinker, Fantom5, Ramilowski2015, connectomeDB2020, iTALK, talklr; PMID 2018974, 26631735]
- CALR (Calreticulin) acts on ITGA2B [CellTalkDB, EMBRACE, Fantom5, HPRD, Ramilowski2015, Wang, iTALK; PMID 14985176]
- COL1A2 (Collagen alpha-2(I) chain) activates ITGA2B [CellTalkDB, Cellinker, EMBRACE, Fantom5, HPRD, Ramilowski2015, Wang, iTALK; PMID 11359786]
- F2 (Prothrombin) acts on ITGA2B [CellTalkDB, Cellinker, EMBRACE, Fantom5, HPRD, Ramilowski2015, connectomeDB2020, iTALK; PMID 11487023]
- FN1 (Fibronectin) activates ITGA2B [CellTalkDB, EMBRACE, Fantom5, HPMR, Ramilowski2015, STRING, Wang, connectomeDB2020, iTALK; PMID 8663002]
- ICAM4 (Intercellular adhesion molecule 4) activates ITGA2B [CellTalkDB, Fantom5, HPMR, Ramilowski2015, Wang, connectomeDB2020, iTALK; PMID 15355350]
- THBS1 (Thrombospondin-1) activates ITGA2B [CellTalkDB, Fantom5, Ramilowski2015, STRING, Wang, connectomeDB2020, iTALK; PMID 2478219]
- TLN1 (Talin-1) activates ITGA2B [HPRD, KEGG, Wang; PMID 16546176]
- VTN (Vitronectin) activates ITGA2B [CellTalkDB, EMBRACE, Fantom5, STRING, Wang, iTALK; PMID 1692034]
- Signalling regulators without a cited paper, each activates ITGA2B: ACTB, FERMT3, ICAM5 [KEGG]; CHAD, COL11A1, COL11A2, COL1A1, COL3A1, COL4A1, COL4A2, COL4A4, COL4A6, COL5A1, COL5A2, COL5A3, COL6A1, COL6A2, COL6A3, COL6A6, COMP, IBSP, LAMA1, LAMA2, LAMA3, LAMA4, LAMA5, LAMB1, LAMB2, LAMB3, LAMB4, LAMC1, LAMC2, LAMC3, RELN, SPP1, THBS2, THBS3, THBS4, TNC, TNN, TNR, TNXB [Wang]
- Signalling regulators without a cited paper, each inhibits ITGA2B: CBL [Wang]
- RUNX1 (Runt-related transcription factor 1) induces transcription of ITGA2B [ExTRI, SIGNOR, TRRUST, DoRothEA confidence D; PMID 12576332, 15556282, 17725493, 18316480, 22554697]
- FLI1 (Friend leukemia integration 1 transcription factor) induces transcription of ITGA2B [ExTRI, RegNetwork, TRED, TRRUST, DoRothEA confidence A; PMID 10194443, 12356738, 15232614, 15466856]
- ETS1 (Protein C-ets-1) induces transcription of ITGA2B [ExTRI, NTNU.Curated, RegNetwork, TFactS, TRED, DoRothEA confidence D; PMID 14673175, 15466856]
- GATA1 (Erythroid transcription factor) induces transcription of ITGA2B [ARACNe-GTEx, SIGNOR, TRRUST, DoRothEA confidence D; PMID 17725493, 8408012]
- FOSB (Protein FosB) induces transcription of ITGA2B [ExTRI, NTNU.Curated; PMID 19381435]
- SP1 (Transcription factor Sp1) represses transcription of ITGA2B [ExTRI, TFactS; PMID 9488704]
- SPI1 (Transcription factor PU.1) induces transcription of ITGA2B [ExTRI, GEREDB, HOCOMOCO, PAZAR, RegNetwork, TRED, TRRUST, DoRothEA confidence A; PMID 9305885]
- STAT6 (Signal transducer and activator of transcription 6) induces transcription of ITGA2B [ExTRI, HOCOMOCO, TRRUST, DoRothEA confidence C; PMID 20652946]
- Binding partners, no direction known: AUP1 [HPRD, Lit-BM-17; PMID 12042322]; CLNS1A [HPRD, LMPID; PMID 15075326, 20034469]; FLNA [DIP, HINT, IntAct, Wang; PMID 25849143, 36867840]; IL7R [InnateDB, Wang; PMID 20167604]; ITGA2B [HINT, HPRD, IntAct, Lit-BM-17; PMID 11606749, 14681217, 15067009, 15378069, 19111664]; ITGB3 [BioGRID, DIP, HINT, HPRD, IntAct, Lit-BM-17, MPPI, SPIKE, Wang; PMID 15219201, 17032655, 18791937, 19805198, 22178926, 25849143, 7531639, 10358085, 11412103, 11983888, 12230976, 14681217, 15378069, 15379538, 18710925, 19111664, 19279667, 20679525, 22422993, 23798730, 24136164, 26631735, 27436065, 30305279, 31969014, 33539882, 33760023, 36113427, 37443315, 38579706, 8132607, 9351872, 11606749, 1429573, 15067009, 17145710]; RNF181 [HINT, LMPID; PMID 15075326, 18331836, 20034469]

Intercellular roles and location: adhesion, cell adhesion, cell surface, extracellular, intracellular, matrix adhesion, plasma membrane, plasma membrane transmembrane, receptor, transmembrane, transmembrane predicted